Pentalen-13-ol (cpd21177) in ModelSEED biochemistry

formula C15H24O, charge 0, mass 220.0; SMILES C[C@@H]1CC[C@H]2C(CO)=C[C@@H]3CC(C)(C)C[C@@]132; InChIKey UUWZJPBRBCIXLA-IKVITTDRSA-N

Synonyms: [(1R,3aR,5aS,8aR)-1,7,7-trimethyl-1,2,3,3a,5a,6,7,8-octahydrocyclopenta[c]pentalen-4-yl]methanol; pentalenol

KEGG C19938; MetaCyc CPD-13616; ChEBI 63243

Formed in:
- NADPH + O2 + H+ + Pentalenene => H2O + NADP + Pentalen-13-ol (rxn16653, EC 1.14.13.133)
- O2 + 2 H+ + Pentalenene + 2 Reduced-ferredoxins <=> H2O + Pentalen-13-ol + 2 Oxidized-ferredoxins (rxn42678)
- O2 + 2 H+ + Pentalenene + 2 reduced [2Fe-2S]-[ferredoxin] <=> H2O + Pentalen-13-ol + 2 oxidized [2Fe-2S]-[ferredoxin] (rxn50019)
Consumed in:
- NADPH + O2 + H+ + Pentalen-13-ol => 2 H2O + NADP + Pentalen-13-al (rxn16654, EC 1.14.13.133)
- O2 + 2 H+ + Pentalen-13-ol + 2 Reduced-ferredoxins <=> 2 H2O + Pentalen-13-al + 2 Oxidized-ferredoxins (rxn45625)
- O2 + 2 H+ + Pentalen-13-ol + 2 reduced [2Fe-2S]-[ferredoxin] <=> 2 H2O + Pentalen-13-al + 2 oxidized [2Fe-2S]-[ferredoxin] (rxn50020)